tricholignan A biosynthetic gene cluster (FunBGCs FBGC00528)

Organism: Trichoderma harzianum T6776
Core enzymes: NR-PKS, HR-PKS

Genes, in cluster order
- tlnJ (THAR02_06934; KKP00962.1; 1450 aa, +): ABC transporter TlnJ
- tlnA (THAR02_06935; KKP00963.1; 2383 aa, -): polyketide synthase TlnA
- tlnD (THAR02_06936; KKP00964.1; 373 aa, +): thioesterase TlnD
- tlnE (THAR02_06937; KKP00965.1; 417 aa, +): FAD-dependent monooxygenase TlnE
- tlnB (THAR02_06938; KKP00966.1; 1730 aa, +): polyketide synthase TlnB
- tlnI (436 aa, -): transcription factor TlnI
- THAR02_06939 (KKP00967.1; 344 aa, -): short-chain dehydrogenase/reductase THAR02_06939
- THAR02_06940 (KKP00968.1; 313 aa, +): alpha/beta hydrolase THAR02_06940
- tlnC (THAR02_06941; KKP00969.1; 485 aa, -): trans-acting methyltransferase TlnC
- tlnF (THAR02_06942; KKP00970.1; 445 aa, +): methyltransferase TlnF

References: PMID 30842286, doi:10.1073/pnas.1819998116